A KEGG ortholog group

[Pathways]
  Viral replication (map03240)

This ortholog is Norovirus protein p22.
KEGG ortholog K25321
Symbol: NS4
